FMN regulon
Ralstonia solanacearum GMI1000, RegPrecise 3

Biological process: Riboflavin biosynthesis
Effector: Flavin mononucleotide
Regulator family: RF00050
Regulog: FMN - Ralstonia
Regulator type: RNA regulatory element
Size: 1 genes in 1 operons
Method: comparative genomics reconstruction; positions are relative to the first gene's start codon

Regulated operons:
- ribB. Element: GCGGAACGATGCGCG... at -170 (score 96.1). Genes: ribB (RSp1191): 3,4-dihydroxy-2-butanone 4-phosphate synthase.
